putative membrane protein PagO
KEGG ortholog K07790
Symbol: pagO

## Pathways
- Two-component system (map02020)

## Genes in model organisms
- Pseudomonas aeruginosa PAO1: PA2101
